Tools and strategies used to overcome the T5AH bottleneck
Recent Advances in Metabolic Engineering, Protein Engineering, and Transcriptome-Guided Insights Toward Synthetic Production of Taxol. Ishmael Mutanda, et al. Front Bioeng Biotechnol. 2021;9:632269. PMC7892896, F2

Tools and strategies used to overcome the T5αH bottleneck. (A) Optimization of the P450 module in a previously optimized E. coli strain with chromosomally integrated MEP and TG modules was achieved using several approaches (see ). Top panel—A high copy number plasmid (P10) was compared to a low copy number (P5), and expression strength was explored using a strong T7 promoter and a weak (Trc) promoter; Middle panel—Using a low copy P5 plasmid and weak Trc promoter, interactions of the P450 and its reductase partner CPR were explored using a linked chimera construct (L) or an unlinked operon design (O); Lower panel—N-terminal modifications were tested on truncated versions of T5αH and CPR to enhance solubility using three leader peptides—2B1, MA an 8RP; 17α was also used in another study (). Right panel—Further optimizations including targeted proteomics and optimization of media and fermentation conditions led to highest titers of oxygenated taxanes. (B) Targeting promoters for dynamic regulation of T5αH catalysis. Top—Bidirectional promoters (BDPs) that differ in inducibility and strength can be used for fine-tuning and timing of expression of proteins in the Taxol pathway. tested this concept and achieved a 50x-improvement in taxadiene titers. Lower— introduced riboregulated Switchable feedback promoter (rSFP) that uses a natural stress-response promoter (SRP) in combination with a second plasmid containing a small transcription activating RNA (STAR) that can be induced by an inducer like anhydrotetracycline (ATc) to create an external ON/OFF gate that achieved a 2.4-fold increase in oxygenated taxanes compared to . (C) Compartmentalized engineering in plant tissue (N. benthamiana) targeting chloroplasts () and cytosol () was conducted. Plastid—chloroplastic targeting (blue arrows) resulted in production of T-5α-ol for the first time, while cytosolic targeting (red arrows) resulted in 10-fold increase in taxadiene. Purple arrows—upregulation of HMGR without cytosol-targeted tcTXS-tcGGPPS led to 80x increase in an unidentified compound that co-eluted with taxadiene. Black arrows—introduction of DXS and TXS-GGPPS without chloroplastic targeted chlT5αH-chlCPR results in detection of OCT only. Red dotted arrow, cytosolic engineering of taxadiene with further introduction of T5αH-CPR has not yet been attempted.
